MNXR147509: Phosphatidylethanolamine 1-acylhydrolase

Reaction: a 2-acyl-sn-glycero-3-phosphoethanolamine (MNXM101606) + Carboxylic acid (MNXM739620) = phosphatidylethanolamine (MNXM115) + H2O (WATER)
Not balanced or not checked.
EC numbers: 3.1.1.32 (phospholipase A1)

The same reaction in each source database:
- ModelSEED rxn06089 (Phosphatidylethanolamine 1-acylhydrolase; R02054): H2O + Phosphatidylethanolamine = Carboxylic acid + H+ + L-1-Lysophosphatidylethanolamine
